Putrescine degradation in Escherichia coli (strain K12 / MC4100 / BW2952)

Class: Amine and polyamine degradation

Sub-pathway: 4-aminobutanal from putrescine (transaminase route)
Step 1 of 1: Putrescine aminotransferase, gene patA (BWG_2783), UniProt C4ZQY9, EC 2.6.1.82, 2.6.1.29
  an alkane-alpha,omega-diamine + 2-oxoglutarate => an omega-aminoaldehyde + L-glutamate [RHEA:18217]
  putrescine + 2-oxoglutarate => 1-pyrroline + L-glutamate + H2O [RHEA:12268]
  cadaverine + 2-oxoglutarate => 5-aminopentanal + L-glutamate [RHEA:61624]
  Cofactors: pyridoxal 5'-phosphate
  Evidence for the pathway: by sequence model

Sub-pathway: 4-aminobutanoate from 4-aminobutanal
Step 1 of 1: Gamma-aminobutyraldehyde dehydrogenase, gene patD (BWG_1269), UniProt C4ZVI3, EC 1.2.1.19, 1.2.1.-
  4-aminobutanal + NAD(+) + H2O => 4-aminobutanoate + NADH + 2 H(+) [RHEA:19105]
  5-aminopentanal + NAD(+) + H2O => 5-aminopentanoate + NADH + 2 H(+) [RHEA:61632]
  Function: Catalyzes the oxidation 4-aminobutanal (gamma-aminobutyraldehyde) to 4-aminobutanoate (gamma-aminobutyrate or GABA). This is the second step in one of two pathways for putrescine degradation, where putrescine is converted into 4-aminobutanoate via 4-aminobutanal. Also functions as a 5-aminopentanal dehydrogenase in a a L-lysine degradation pathway to succinate that proceeds via cadaverine, glutarate and L-2-hydroxyglutarate.
  Evidence for the pathway: by sequence model
